# Transcrocetin (USAN)
KEGG drug D11912

[Properties]
- Formula: C20H24O4
- Exact mass: 328.1675
- Mol weight: 328.40

[Targets]
- Amyloid beta

[Comment]
- Treatment of acute respiratory distress syndrome (ARDS) with COVID-19, treatment of cytokine storms
- Same as: C08588

[Cross-references]
- CAS: 27876-94-4
- PubChem: 497620325
